A KEGG ortholog group

[Reactions catalysed]
L-Aspartate + 2-Oxoglutarate <=> Oxaloacetate + L-Glutamate (R00355)
L-Phenylalanine + 2-Oxoglutarate <=> Phenylpyruvate + L-Glutamate (R00694)
L-Tyrosine + 2-Oxoglutarate <=> 3-(4-Hydroxyphenyl)pyruvate + L-Glutamate (R00734)
L-Cysteine + 2-Oxoglutarate <=> Mercaptopyruvate + Glutamate (R00896)
L-Cysteate + 2-Oxoglutarate <=> 3-Sulfopyruvate + L-Glutamate (R02433)
3-Sulfino-L-alanine + 2-Oxoglutarate <=> 3-Sulfinylpyruvate + L-Glutamate (R02619)
L-erythro-4-Hydroxyglutamate + 2-Oxoglutarate <=> (4R)-4-Hydroxy-2-oxoglutarate + L-Glutamate (R05052)

[Pathways]
Arginine biosynthesis (map00220)
Alanine, aspartate and glutamate metabolism (map00250)
Cysteine and methionine metabolism (map00270)
Arginine and proline metabolism (map00330)
Tyrosine metabolism (map00350)
Phenylalanine metabolism (map00360)
Phenylalanine, tyrosine and tryptophan biosynthesis (map00400)
Novobiocin biosynthesis (map00401)
Isoquinoline alkaloid biosynthesis (map00950)
Tropane, piperidine and pyridine alkaloid biosynthesis (map00960)
Metabolic pathways (map01100)
Biosynthesis of secondary metabolites (map01110)
2-Oxocarboxylic acid metabolism (map01210)
Biosynthesis of amino acids (map01230)

[Functional classification]
KEGG Orthology (KO) > Brite Hierarchies > Protein families: metabolism > Amino acid related enzymes
Enzymes > 2. Transferases > 2.6  Transferring nitrogenous groups > 2.6.1  Transaminases > 2.6.1.1  aspartate transaminase
Amino acid related enzymes > Aminotransferase (transaminase) > Class I

Name of this ortholog: aspartate aminotransferase
KEGG ortholog K11358
Symbol: yhdR
EC: 2.6.1.1

[Genes in model organisms]
Bacillus subtilis subsp. subtilis 168: yhdR

[Cross-references]
COG: COG0436
GO: 0004069

[References]
Berger BJ et al. Methionine regeneration and aminotransferases in Bacillus subtilis, Bacillus cereus, and Bacillus anthracis. J Bacteriol 185:2418-31 (2003) doi:10.1128/JB.185.8.2418-2431.2003
